Text mining of the figure suggests these Homo sapiens genes: MT-TA, EIF2A, ELF2

Caption: (A) Amino acid starvation pathway in S. pombe. Oxi, oxidative stress. Genes on the bottom are the targets of eIF2α-P. Toolkit (cis), the regulatory motifs used for translational control (arrow, positive; stopped bar, negative). Question mark on Gcn2 refers to evidence suggesting that oxidative stress activates Gcn2 (). Question mark on M-Stop refers to its possible involvement in regulation of rps/rpl translation. (B) and (C) Translational regulatory circuits discussed in this review. Left, original definition by (), adapted from Molecular Biology of the Gene, 7th edition. Right, translational regulatory motifs mediated by uORF-dependent control. In (B), Coherent FFL with AND node makes a persistent detector that only responds to a long-lived signal (). However, Coherent FFL with OR node works differently, as described in the text.
Paper: Origin of translational control by eIF2α phosphorylation: Insights from genome-wide translational profiling studies in fission yeast. Katsura Asano. Curr Genet. ;67(3):359-368. PMC8140999, F5
Pathway figure: Translational control by eIF2A phosphorylation
